# Vertebral, cardiac, renal, and limb defects syndrome
KEGG disease H02087
Also called: Congenital NAD deficiency disorder
Category: Inherited metabolic disorder

Vertebral, cardiac, renal, and limb defects syndrome (VCRL) is an autosomal recessive congenital malformation syndrome. It has been reported that disruption of nicotinamide adenine dinucleotide (NAD) synthesis causes a deficiency of NAD and congenital malformations in humans and mice.

Genes
- (VCRL1) HAAO (3-hydroxyanthranilate 3,4-dioxygenase)
- (VCRL2) KYNU (kynureninase)
- (VCRL3) NADSYN1 (NAD synthetase 1)

Pathways
- Biosynthesis of cofactors (hsa01240)
- Tryptophan metabolism (hsa00380)

Networks
- Lysine degradation (nt06036)

Classification
- Human diseases in ICD-11 classification > 20 Developmental anomalies > Multiple developmental anomalies or syndromes > LD2F  Syndromes with multiple structural anomalies, without predominant body system involvement
- Pathway-based classification of diseases > Amino acid metabolism > nt06036  Lysine degradation

Cross-references
- ICD-11: LD2F.1Y
- OMIM: 617660 617661 618845

References
- Shi H et al. NAD Deficiency, Congenital Malformations, and Niacin Supplementation. N Engl J Med 377:544-552 (2017) PMID:28792876 [HAAO KYNU]
- Szot JO et al. Bi-allelic Mutations in NADSYN1 Cause Multiple Organ Defects and Expand the Genotypic Spectrum of Congenital NAD Deficiency Disorders. Am J Hum Genet 106:129-136 (2020) PMID:31883644 [NADSYN1]
